The Outer Membrane Protein YaiO (YaiO) Family (TC 1.B.95)
=========================================================

Transporter Classification Database family. Class 1: Channels/Pores; subclass 1.B: β-Barrel Porins. Superfamily: Outer Membrane Pore-forming Protein I (OMPP-I) Superfamily.

9.B.52 The Outer Membrane Protein YaiO (YaiO) Family The YaiO integral membrand barrel protein of E. coli has been shown to be present in the outer membrane (Marani et al. 2006). All members of the family have an N-terminal transmembrane targetting TMS and 14, 13 or 12 putative TM β-strands. Although a few members of the family are annotated as acyl transferases, and others are annotated as outer membrane lipoproteins, most of them are annotated as YaiO family members. No published functional data establish the porin activity of YaiO, but homology with several established porins of the Outer Membrane Pore-forming Protein (OMPP) Superfamily I and its predicted topology has led to the conclusion that YaiO is a functional β-barrel porin. This family was formerly assigned TC# 9.B.52.